ACER1, alkaline ceramidase 1 (Macaca mulatta)

Lipid-related gene in the LIPID MAPS Proteome Database (LMP013697). Gene ID 699093. UniProt F6U4Z7.

Alternate names: alkaline ceramidase 1;
Map Location: chromosome:19
KEGG pathways: Metabolic pathways; Sphingolipid metabolism; Sphingosine biosynthesis
GO function: dihydroceramidase activity (IEA)
GO process: cellular response to calcium ion (IEA); ceramide catabolic process (IEA); keratinocyte differentiation (IEA); regulation of lipid metabolic process (IEA); response to alkaline pH (IEA); sphingosine biosynthetic process (IEA)
GO component: endoplasmic reticulum (IEA); integral component of membrane (IEA)
Domains: Ceramidase